Equation: 7-aminomethyl-7-carbaguanine + guanosine(34) in tRNA = 7-aminomethyl-7-carbaguanosine(34) in tRNA + guanine
Left side:
- 7-aminomethyl-7-carbaguanine [7-ammoniomethyl-7-deazaguanine]: CHEBI:58703; formula C7H10N5O, charge 1; SMILES Nc1nc2[nH]cc(C[NH3+])c2c(=O)[nH]1
- guanosine(34) in tRNA: GENERIC:10341; reactive part GMP residue (CHEBI:74269, position 34)
Right side:
- 7-aminomethyl-7-carbaguanosine(34) in tRNA: GENERIC:10342; reactive part 7-aminomethyl-7-carbaguanine 5'-phosphate residue (CHEBI:82833, position 34)
- guanine: CHEBI:16235; formula C5H5N5O, charge 0; SMILES Nc1nc2[nH]cnc2c(=O)[nH]1
Reaction SMILES (left to right): NC1=NC2=C(C(=O)N1)C(C[NH3+])=CN2.*O[C@H]1[C@@H](O)[C@H](N2C=NC3=C2N=C(N)NC3=O)O[C@@H]1COP(*)(=O)[O-]>>*O[C@H]1[C@@H](O)[C@H](N2C=C(C[NH3+])C3=C2N=C(N)NC3=O)O[C@@H]1COP(*)(=O)[O-].NC1=NC2=C(N=CN2)C(=O)N1
Status: approved, chemically balanced.

- Marinobacter nauticus (strain ATCC 700491 / DSM 11845 / VT8) (Marinobacter aquaeolei): tgt (A1TZN7; by sequence model)
- Mesorhizobium japonicum (strain LMG 29417 / CECT 9101 / MAFF 303099) (Mesorhizobium loti (strain MAFF 303099)): tgt (Q98M57; by sequence model)
- Methylacidiphilum infernorum (isolate V4) (Methylokorus infernorum (strain V4)): tgt (B3DYE4; by sequence model)
- Methylibium petroleiphilum (strain ATCC BAA-1232 / LMG 22953 / PM1): tgt (A2SM97; by sequence model)
- Methylobacillus flagellatus (strain ATCC 51484 / DSM 6875 / VKM B-1610 / KT): tgt (Q1H403; by sequence model)
- Moorella thermoacetica (strain ATCC 39073 / JCM 9320): tgt (Q2RHU3; by sequence model)
- Natranaerobius thermophilus (strain ATCC BAA-1301 / DSM 18059 / JW/NM-WN-LF): tgt (B2A5K8; by sequence model)
- Nautilia profundicola (strain ATCC BAA-1463 / DSM 18972 / AmH): tgt (B9L8E1; by sequence model)
- Neisseria gonorrhoeae (strain ATCC 700825 / FA 1090): tgt (Q5F9U5; by sequence model)
- Neisseria gonorrhoeae (strain NCCP11945): tgt (B4RJY2; by sequence model)
- Neisseria meningitidis serogroup A / serotype 4A (strain DSM 15465 / Z2491): tgt (Q9JVA4; by sequence model)
- Neisseria meningitidis serogroup B (strain ATCC BAA-335 / MC58): tgt (Q9K096; by sequence model)
- Neisseria meningitidis serogroup C (strain 053442): tgt (A9M374; by sequence model)
- Neisseria meningitidis serogroup C / serotype 2a (strain ATCC 700532 / DSM 15464 / FAM18): tgt (A1KSY1; by sequence model)
- Nitratidesulfovibrio vulgaris (strain ATCC 29579 / DSM 644 / CCUG 34227 / NCIMB 8303 / VKM B-1760 / Hildenborough) (Desulfovibrio vulgaris): tgt (Q72E53; by sequence model)
- Nitratidesulfovibrio vulgaris (strain DP4) (Desulfovibrio vulgaris): tgt (A1VFP3; by sequence model)
- Nitratiruptor sp. (strain SB155-2): tgt (A6Q3Y5; by sequence model)
- Nitrosomonas europaea (strain ATCC 19718 / CIP 103999 / KCTC 2705 / NBRC 14298): tgt (Q82VF0; by sequence model)
- Nitrosomonas eutropha (strain DSM 101675 / C91 / Nm57): tgt (Q0AG55; by sequence model)
- Nitrosospira multiformis (strain ATCC 25196 / NCIMB 11849 / C 71): tgt (Q2Y6A3; by sequence model)
- Nostoc sp. (strain PCC 7120 / SAG 25.82 / UTEX 2576): tgt (Q8YVT9; by sequence model)
- Novosphingobium aromaticivorans (strain ATCC 700278 / DSM 12444 / CCUG 56034 / CIP 105152 / NBRC 16084 / F199): tgt (Q2G639; by sequence model)
- Oceanobacillus iheyensis (strain DSM 14371 / CIP 107618 / JCM 11309 / KCTC 3954 / HTE831): tgt (Q8CXC4; by sequence model)
- Oleidesulfovibrio alaskensis (strain ATCC BAA-1058 / DSM 17464 / G20) (Desulfovibrio alaskensis): tgt (Q30XF7; by sequence model)
- Paracidovorax citrulli (strain AAC00-1) (Acidovorax citrulli): tgt (A1TVN0; by sequence model)
- Parasynechococcus marenigrum (strain WH8102): tgt (Q7TTX7; by sequence model)
- Pasteurella multocida (strain Pm70): tgt (P57831; by sequence model)
- Pectobacterium atrosepticum (strain SCRI 1043 / ATCC BAA-672) (Erwinia carotovora subsp. atroseptica): tgt (Q6D855; by sequence model)
- Pectobacterium carotovorum subsp. carotovorum (strain PC1): tgt (C6DB26; by sequence model)
- Pediococcus pentosaceus (strain ATCC 25745 / CCUG 21536 / LMG 10740 / 183-1w): tgt (Q03ER2; by sequence model)
- Pelotomaculum thermopropionicum (strain DSM 13744 / JCM 10971 / SI): tgt (A5D3G6; by sequence model)
- Photobacterium profundum (strain SS9): tgt (Q6LU69; by sequence model)
- Photorhabdus laumondii subsp. laumondii (strain DSM 15139 / CIP 105565 / TT01) (Photorhabdus luminescens subsp. laumondii): tgt (Q7MB01; by sequence model)
- Polaromonas naphthalenivorans (strain CJ2): tgt (A1VJ15; by sequence model)
- Polaromonas sp. (strain JS666 / ATCC BAA-500): tgt (Q12GB2; by sequence model)
- Prochlorococcus marinus (strain AS9601): tgt (A2BP70; by sequence model)
- Prochlorococcus marinus (strain MIT 9211): tgt (A9BDP3; by sequence model)
- Prochlorococcus marinus (strain MIT 9215): tgt (A8G2T1; by sequence model)
- Prochlorococcus marinus (strain MIT 9301): tgt (A3PAZ2; by sequence model)
- Prochlorococcus marinus (strain MIT 9303): tgt (A2CCL1; by sequence model)
- Prochlorococcus marinus (strain MIT 9312): tgt (Q31CR1; by sequence model)
- Prochlorococcus marinus (strain MIT 9313): tgt (Q7TUM6; by sequence model)
- Prochlorococcus marinus (strain MIT 9515): tgt (A2BUQ2; by sequence model)
- Prochlorococcus marinus (strain SARG / CCMP1375 / SS120): tgt (Q7VDR5; by sequence model)
- Prochlorococcus marinus subsp. pastoris (strain CCMP1986 / NIES-2087 / MED4): tgt (Q7TUG0; by sequence model)
- Proteus mirabilis (strain HI4320): tgt (B4EU13; by sequence model)
- Protochlamydia amoebophila (strain UWE25): tgt (Q6MD31; by sequence model)
- Pseudoalteromonas atlantica (strain T6c / ATCC BAA-1087): tgt (Q15WI4; by sequence model)
- Pseudoalteromonas translucida (strain TAC 125): tgt (Q3ILB8; by sequence model)
- Pseudomonas aeruginosa (strain ATCC 15692 / DSM 22644 / CIP 104116 / JCM 14847 / LMG 12228 / 1C / PRS 101 / PAO1): tgt (Q9HXH9; by sequence model)
- Pseudomonas aeruginosa (strain LESB58): tgt (B7UVU4; by sequence model)
- Pseudomonas aeruginosa (strain UCBPP-PA14): tgt (Q02RX7; by sequence model)
- Pseudomonas putida (strain ATCC 47054 / DSM 6125 / CFBP 8728 / NCIMB 11950 / KT2440): tgt (Q88PL7; by sequence model)
- Pseudomonas syringae pv. tomato (strain ATCC BAA-871 / DC3000): tgt (Q887B0; by sequence model)
- Psychrobacter arcticus (strain DSM 17307 / VKM B-2377 / 273-4): tgt (Q4FRI6; by sequence model)
- Psychrobacter cryohalolentis (strain ATCC BAA-1226 / DSM 17306 / VKM B-2378 / K5): tgt (Q1QA23; by sequence model)
- Psychrobacter sp. (strain PRwf-1): tgt (A5WGS6; by sequence model)
- Psychromonas ingrahamii (strain DSM 17664 / CCUG 51855 / 37): tgt (A1SWU0; by sequence model)
- Ralstonia nicotianae (strain ATCC BAA-1114 / GMI1000) (Ralstonia solanacearum): tgt (Q8XVW4; by sequence model)
- Ralstonia pickettii (strain 12J): tgt (B2UC75; by sequence model)
- Rhizobium meliloti (strain 1021) (Ensifer meliloti) (Sinorhizobium meliloti): tgt (Q92PY4; by sequence model)
- Rhodopirellula baltica (strain DSM 10527 / NCIMB 13988 / SH1): tgt (Q7UWK9; by sequence model)
- Rickettsia africae (strain ESF-5): tgt (C3PLJ4; by sequence model)
- Rickettsia akari (strain Hartford): tgt (A8GPN2; by sequence model)
- Rickettsia bellii (strain OSU 85-389): tgt (A8GUA5; by sequence model)
- Rickettsia bellii (strain RML369-C): tgt (Q1RH25; by sequence model)
- Rickettsia canadensis (strain McKiel): tgt (A8EZT7; by sequence model)
- Rickettsia conorii (strain ATCC VR-613 / Malish 7): tgt (Q92GM6; by sequence model)
- Rickettsia felis (strain ATCC VR-1525 / URRWXCal2) (Rickettsia azadi): tgt (Q4UN16; by sequence model)
- Rickettsia massiliae (strain Mtu5): tgt (A8F2K6; by sequence model)
- Rickettsia peacockii (strain Rustic): tgt (C4K0T2; by sequence model)
- Rickettsia prowazekii (strain Madrid E): tgt (Q9ZCK8; by sequence model)
- Rickettsia rickettsii (strain Iowa): tgt (B0BUZ2; by sequence model)
- Rickettsia rickettsii (strain Sheila Smith): tgt (A8GTF4; by sequence model)
- Rickettsia typhi (strain ATCC VR-144 / Wilmington): tgt (Q68W26; by sequence model)
- Roseiflexus sp. (strain RS-1): tgt (A5USV3; by sequence model)
- Ruegeria pomeroyi (strain ATCC 700808 / DSM 15171 / DSS-3) (Silicibacter pomeroyi): tgt (Q5LQ80; by sequence model)
- Ruegeria sp. (strain TM1040) (Silicibacter sp.): tgt (Q1GIL3; by sequence model)
- Ruminiclostridium cellulolyticum (strain ATCC 35319 / DSM 5812 / JCM 6584 / H10) (Clostridium cellulolyticum): tgt (B8I6M0; by sequence model)
- Saccharophagus degradans (strain 2-40 / ATCC 43961 / DSM 17024): tgt (Q21KW1; by sequence model)
- Salmonella agona (strain SL483): tgt (B5EWT9; by sequence model)
- Salmonella arizonae (strain ATCC BAA-731 / CDC346-86 / RSK2980): tgt (A9MM57; by sequence model)
- Salmonella choleraesuis (strain SC-B67): tgt (Q57SF8; by sequence model)
- Salmonella dublin (strain CT_02021853): tgt (B5FKR0; by sequence model)
- Salmonella enteritidis PT4 (strain P125109): tgt (B5QTF4; by sequence model)
- Salmonella gallinarum (strain 287/91 / NCTC 13346): tgt (B5R6Q7; by sequence model)
- Salmonella heidelberg (strain SL476): tgt (B4T8P5; by sequence model)
- Salmonella newport (strain SL254): tgt (B4SWP7; by sequence model)
- Salmonella paratyphi A (strain AKU_12601): tgt (B5BDC8; by sequence model)
- Salmonella paratyphi A (strain ATCC 9150 / SARB42): tgt (Q5PFT6; by sequence model)
- Salmonella paratyphi B (strain ATCC BAA-1250 / SPB7): tgt (A9MX29; by sequence model)
- Salmonella paratyphi C (strain RKS4594): tgt (C0Q7S9; by sequence model)
- Salmonella schwarzengrund (strain CVM19633): tgt (B4TZI0; by sequence model)
- Salmonella typhi: tgt (Q8Z8Y0; by sequence model)
- Salmonella typhimurium (strain LT2 / SGSC1412 / ATCC 700720): tgt (Q8ZRD8; by sequence model)
- Serratia proteamaculans (strain 568): tgt (A8GAM5; by sequence model)
- Shewanella amazonensis (strain ATCC BAA-1098 / SB2B): tgt (A1S7P2; by sequence model)
- Shewanella baltica (strain OS155 / ATCC BAA-1091): tgt (A3D6B1; by sequence model)
- Shewanella baltica (strain OS185): tgt (A6WQ52; by sequence model)
- Shewanella baltica (strain OS195): tgt (A9KUN0; by sequence model)
- Shewanella baltica (strain OS223): tgt (B8EDJ7; by sequence model)
- Shewanella denitrificans (strain OS217 / ATCC BAA-1090 / DSM 15013): tgt (Q12PD9; by sequence model)
- Shewanella frigidimarina (strain NCIMB 400): tgt (Q07ZM2; by sequence model)
- Shewanella halifaxensis (strain HAW-EB4): tgt (B0TND4; by sequence model)
- Shewanella loihica (strain ATCC BAA-1088 / PV-4): tgt (A3QFF5; by sequence model)
- Shewanella oneidensis (strain ATCC 700550 / JCM 31522 / CIP 106686 / LMG 19005 / NCIMB 14063 / MR-1): tgt (Q8ECM3; by sequence model)
- Shewanella pealeana (strain ATCC 700345 / ANG-SQ1): tgt (A8H2K8; by sequence model)
- Shewanella piezotolerans (strain WP3 / JCM 13877): tgt (B8CLC5; by sequence model)
- Shewanella putrefaciens (strain CN-32 / ATCC BAA-453): tgt (A4Y8C2; by sequence model)
- Shewanella sediminis (strain HAW-EB3): tgt (A8FXC6; by sequence model)
- Shewanella sp. (strain ANA-3): tgt (A0KV50; by sequence model)
- Shewanella sp. (strain MR-4): tgt (Q0HKF7; by sequence model)
- Shewanella sp. (strain MR-7): tgt (Q0HWQ9; by sequence model)
- Shewanella sp. (strain W3-18-1): tgt (A1RI67; by sequence model)
- Shigella boydii serotype 18 (strain CDC 3083-94 / BS512): tgt (B2U4K7; by sequence model)
- Shigella boydii serotype 4 (strain Sb227): tgt (Q325J5; by sequence model)
- Shigella dysenteriae serotype 1 (strain Sd197): tgt (Q32JG0; by sequence model)
- Shigella flexneri: tgt (Q54177; by sequence model)
- Shigella flexneri serotype 5b (strain 8401): tgt (Q0T7I3; by sequence model)
- Shigella sonnei (strain Ss046): tgt (Q3Z503; by sequence model)
- Shouchella clausii (strain KSM-K16) (Alkalihalobacillus clausii): tgt (Q5WHR2; by sequence model)
- Sodalis glossinidius (strain morsitans): tgt (Q2NVA4; by sequence model)
- Solibacter usitatus (strain Ellin6076): tgt (Q029K6; by sequence model)
- Solidesulfovibrio magneticus (strain ATCC 700980 / DSM 13731 / RS-1) (Desulfovibrio magneticus): tgt (C4XSI9; by sequence model)
- Sorangium cellulosum (strain So ce56) (Polyangium cellulosum (strain So ce56)): tgt (A9FI06; by sequence model)
- Sphingopyxis alaskensis (strain DSM 13593 / LMG 18877 / RB2256) (Sphingomonas alaskensis): tgt (Q1GR26; by sequence model)
- Staphylococcus aureus (strain COL): tgt (Q5HFC4; by sequence model)
- Staphylococcus aureus (strain JH1): tgt (A6U2A7; by sequence model)
- Staphylococcus aureus (strain JH9): tgt (A5ITG3; by sequence model)
- Staphylococcus aureus (strain MRSA252): tgt (Q6GG65; by sequence model)
- Staphylococcus aureus (strain MSSA476): tgt (Q6G8T0; by sequence model)
- Staphylococcus aureus (strain MW2): tgt (P66906; by sequence model)
- Staphylococcus aureus (strain Mu3 / ATCC 700698): tgt (A7X354; by sequence model)
- Staphylococcus aureus (strain Mu50 / ATCC 700699): tgt (P66904; by sequence model)
- Staphylococcus aureus (strain N315): tgt (P66905; by sequence model)
- Staphylococcus aureus (strain NCTC 8325 / PS 47): tgt (Q2FXT6; by sequence model)
- Staphylococcus aureus (strain Newman): tgt (A6QHI1; by sequence model)
- Staphylococcus aureus (strain USA300 / TCH1516): tgt (A8Z2G7; by sequence model)
- Staphylococcus aureus (strain USA300): tgt (Q2FG88; by sequence model)
- Staphylococcus aureus (strain bovine RF122 / ET3-1): tgt (Q2YT91; by sequence model)
- Staphylococcus carnosus (strain TM300): tgt (B9DNG7; by sequence model)
- Staphylococcus epidermidis (strain ATCC 12228 / FDA PCI 1200): tgt (Q8CML7; by sequence model)
- Staphylococcus epidermidis (strain ATCC 35984 / DSM 28319 / BCRC 17069 / CCUG 31568 / BM 3577 / RP62A): tgt (Q5HNR2; by sequence model)
- Staphylococcus haemolyticus (strain JCSC1435): tgt (Q4L6Y4; by sequence model)
- Stenotrophomonas maltophilia (strain K279a): tgt (B2FN00; by sequence model)
- Stenotrophomonas maltophilia (strain R551-3): tgt (B4SSS1; by sequence model)
- Streptococcus agalactiae serotype III (strain NEM316): tgt (Q8E6X6; by sequence model)
- Streptococcus agalactiae serotype Ia (strain ATCC 27591 / A909 / CDC SS700): tgt (Q3K2Y7; by sequence model)
- Streptococcus agalactiae serotype V (strain ATCC BAA-611 / 2603 V/R): tgt (Q8E1F9; by sequence model)
- Streptococcus equi subsp. equi (strain 4047): tgt (C0MAH5; by sequence model)
- Streptococcus equi subsp. zooepidemicus (strain H70): tgt (C0MEV8; by sequence model)
- Streptococcus gordonii (strain Challis / ATCC 35105 / BCRC 15272 / CH1 / DL1 / V288): tgt (A8AUL3; by sequence model)
- Streptococcus mutans serotype c (strain ATCC 700610 / UA159): tgt (Q8DVZ3; by sequence model)
- Streptococcus pneumoniae (strain 70585): tgt (C1CAA6; by sequence model)
- Streptococcus pneumoniae (strain ATCC 700669 / Spain 23F-1): tgt (B8ZPB8; by sequence model)
- Streptococcus pneumoniae (strain ATCC BAA-255 / R6): tgt (P66908; by sequence model)
- Streptococcus pneumoniae (strain CGSP14): tgt (B2IMN3; by sequence model)
- Streptococcus pneumoniae (strain Hungary19A-6): tgt (B1I9B4; by sequence model)
- Streptococcus pneumoniae (strain JJA): tgt (C1CGY8; by sequence model)
- Streptococcus pneumoniae (strain P1031): tgt (C1CN05; by sequence model)
- Streptococcus pneumoniae (strain Taiwan19F-14): tgt (C1CTW4; by sequence model)
- Streptococcus pneumoniae serotype 19F (strain G54): tgt (B5E2X9; by sequence model)
- Streptococcus pneumoniae serotype 2 (strain D39 / NCTC 7466): tgt (Q04IB3; by sequence model)
- Streptococcus pneumoniae serotype 4 (strain ATCC BAA-334 / TIGR4): tgt (P66907; by sequence model)
- Streptococcus pyogenes serotype M1: tgt (Q9A1L6; by sequence model)
- Streptococcus pyogenes serotype M12 (strain MGAS2096): tgt (Q1JDS0; by sequence model)
- Streptococcus pyogenes serotype M12 (strain MGAS9429): tgt (Q1JNN4; by sequence model)
- Streptococcus pyogenes serotype M18 (strain MGAS8232): tgt (P66910; by sequence model)
- Streptococcus pyogenes serotype M2 (strain MGAS10270): tgt (Q1JIT0; by sequence model)
- Streptococcus pyogenes serotype M28 (strain MGAS6180): tgt (Q48VG9; by sequence model)
- Streptococcus pyogenes serotype M3 (strain ATCC BAA-595 / MGAS315): tgt (P0DF86; by sequence model)
- Streptococcus pyogenes serotype M3 (strain SSI-1): tgt (P0DF87; by sequence model)
- Streptococcus pyogenes serotype M4 (strain MGAS10750): tgt (Q1J8P1; by sequence model)
- Streptococcus pyogenes serotype M49 (strain NZ131): tgt (B5XJL3; by sequence model)
- Streptococcus pyogenes serotype M5 (strain Manfredo): tgt (A2RCC9; by sequence model)
- Streptococcus pyogenes serotype M6 (strain ATCC BAA-946 / MGAS10394): tgt (Q5XE18; by sequence model)
- Streptococcus sanguinis (strain SK36): tgt (A3CK60; by sequence model)
- Streptococcus suis (strain 05ZYH33): tgt (A4VW51; by sequence model)
- Streptococcus suis (strain 98HAH33): tgt (A4W2F8; by sequence model)
- Streptococcus thermophilus (strain ATCC BAA-250 / LMG 18311): tgt (Q5M2K9; by sequence model)
- Streptococcus thermophilus (strain ATCC BAA-491 / LMD-9): tgt (Q03IQ5; by sequence model)
- Streptococcus thermophilus (strain CNRZ 1066): tgt (Q5LY05; by sequence model)
- Streptococcus uberis (strain ATCC BAA-854 / 0140J): tgt (B9DVZ9; by sequence model)
- Sulfurimonas denitrificans (strain ATCC 33889 / DSM 1251) (Thiomicrospira denitrificans (strain ATCC 33889 / DSM 1251)): tgt (Q30S46; by sequence model)
- Sulfurovum sp. (strain NBC37-1): tgt (A6Q906; by sequence model)
- Symbiobacterium thermophilum (strain DSM 24528 / JCM 14929 / IAM 14863 / T): tgt (Q67Q92; by sequence model)
- Synechococcus elongatus (strain ATCC 33912 / PCC 7942 / FACHB-805) (Anacystis nidulans R2): tgt (Q8GAA6; by sequence model)
- Synechococcus sp. (strain CC9311): tgt (Q0IDF3; by sequence model)
- Synechococcus sp. (strain CC9605): tgt (Q3AN18; by sequence model)
- Synechococcus sp. (strain CC9902): tgt (Q3B088; by sequence model)
- Synechocystis sp. (strain ATCC 27184 / PCC 6803 / Kazusa): tgt (Q55983; by sequence model)
- Syntrophobacter fumaroxidans (strain DSM 10017 / MPOB): tgt (A0LFR2; by sequence model)
- Thermoanaerobacter pseudethanolicus (strain ATCC 33223 / 39E) (Clostridium thermohydrosulfuricum): tgt (B0K959; by sequence model)
- Thermoanaerobacter sp. (strain X514): tgt (B0K0M1; by sequence model)
- Thermodesulfovibrio yellowstonii (strain ATCC 51303 / DSM 11347 / YP87): tgt (B5YHX4; by sequence model)
- Thermosipho africanus (strain TCF52B): tgt (B7IDU1; by sequence model)
- Thermosipho melanesiensis (strain DSM 12029 / CIP 104789 / BI429): tgt (A6LMW2; by sequence model)
- Thermosynechococcus vestitus (strain NIES-2133 / IAM M-273 / BP-1): tgt (Q8CWM7; by sequence model)
- Thermotoga maritima (strain ATCC 43589 / DSM 3109 / JCM 10099 / NBRC 100826 / MSB8): tgt (Q9X1P7; by sequence model)
- Thermotoga neapolitana (strain ATCC 49049 / DSM 4359 / NBRC 107923 / NS-E): tgt (B9K8N7; by sequence model)
- Thermotoga petrophila (strain ATCC BAA-488 / DSM 13995 / JCM 10881 / RKU-1): tgt (A5IM22; by sequence model)
- Thermotoga sp. (strain RQ2): tgt (B1LB70; by sequence model)
- Thermus thermophilus (strain ATCC 27634 / DSM 579 / HB8): tgt (Q5SLI7; by sequence model)
- Thermus thermophilus (strain ATCC BAA-163 / DSM 7039 / HB27): tgt (Q72H19; by sequence model)
- Thioalkalivibrio sulfidiphilus (strain HL-EbGR7): tgt (B8GTQ4; by sequence model)
- Thiobacillus denitrificans (strain ATCC 25259 / T1): tgt (Q3SH61; by sequence model)
- Tolumonas auensis (strain DSM 9187 / NBRC 110442 / TA 4): tgt (C4L7L3; by sequence model)
- Treponema denticola (strain ATCC 35405 / DSM 14222 / CIP 103919 / JCM 8153 / KCTC 15104): tgt (Q73QK5; by sequence model)
- Verminephrobacter eiseniae (strain EF01-2): tgt (A1WFH2; by sequence model)
- Vesicomyosocius okutanii subsp. Calyptogena okutanii (strain HA): tgt (A5CW46; by sequence model)
- Vibrio atlanticus (strain LGP32) (Vibrio splendidus (strain Mel32)): tgt (B7VJR8; by sequence model)
- Vibrio campbellii (strain ATCC BAA-1116): tgt (A7MT83; by sequence model)
- Vibrio cholerae serotype O1 (strain ATCC 39315 / El Tor Inaba N16961): tgt (Q9KTY9; by sequence model)
- Vibrio cholerae serotype O1 (strain ATCC 39541 / Classical Ogawa 395 / O395): tgt (A5F3H2; by sequence model)
- Vibrio cholerae serotype O1 (strain M66-2): tgt (C3LSZ4; by sequence model)
- Vibrio parahaemolyticus serotype O3:K6 (strain RIMD 2210633): tgt (Q87S36; by sequence model)
- Vibrio vulnificus (strain CMCP6): tgt (Q8DEY0; by sequence model)
- Vibrio vulnificus (strain YJ016): tgt (Q7MNH1; by sequence model)
- Wolinella succinogenes (strain ATCC 29543 / DSM 1740 / CCUG 13145 / JCM 31913 / LMG 7466 / NCTC 11488 / FDC 602W) (Vibrio succinogenes): tgt (Q7M8N8; by sequence model)
- Xanthomonas campestris pv. campestris (strain 8004): tgt (Q4UVX2; by sequence model)
- Xanthomonas campestris pv. campestris (strain ATCC 33913 / DSM 3586 / NCPPB 528 / LMG 568 / P 25): tgt (Q8P868; by sequence model)
- Xanthomonas campestris pv. campestris (strain B100): tgt (B0RRR1; by sequence model)
- Xanthomonas citri pv. citri (strain 306): tgt (Q8PJL7; by sequence model)
- Xanthomonas euvesicatoria pv. vesicatoria (strain 85-10) (Xanthomonas campestris pv. vesicatoria): tgt (Q3BS37; by sequence model)
- Xanthomonas oryzae pv. oryzae (strain KACC10331 / KXO85): tgt (Q5GZY3; by sequence model)
- Xanthomonas oryzae pv. oryzae (strain MAFF 311018): tgt (Q2P2X0; by sequence model)
- Xanthomonas oryzae pv. oryzae (strain PXO99A): tgt (B2SIN8; by sequence model)
- Xylella fastidiosa (strain 9a5c): tgt (Q9PGS5; by sequence model)
- Xylella fastidiosa (strain M12): tgt (B0U1P6; by sequence model)
- Xylella fastidiosa (strain M23): tgt (B2I6T4; by sequence model)
- Xylella fastidiosa (strain Temecula1 / ATCC 700964): tgt (Q87EW6; by sequence model)
- Yersinia enterocolitica serotype O:8 / biotype 1B (strain NCTC 13174 / 8081): tgt (A1JNT0; by sequence model)
- Yersinia pestis: tgt (Q8ZC33; by sequence model)
- Yersinia pestis (strain Pestoides F): tgt (A4TPH6; by sequence model)
- Yersinia pestis bv. Antiqua (strain Angola): tgt (A9R351; by sequence model)
- Yersinia pestis bv. Antiqua (strain Antiqua): tgt (Q1C4H4; by sequence model)
- Yersinia pestis bv. Antiqua (strain Nepal516): tgt (Q1CLA2; by sequence model)
- Yersinia pseudotuberculosis serotype I (strain IP32953): tgt (Q66DW5; by sequence model)
- Yersinia pseudotuberculosis serotype IB (strain PB1/+): tgt (B2K6S6; by sequence model)
- Yersinia pseudotuberculosis serotype O:1b (strain IP 31758): tgt (A7FLF5; by sequence model)
- Yersinia pseudotuberculosis serotype O:3 (strain YPIII): tgt (B1JIE9; by sequence model)

Literature: PMID:372186, PMID:16401090, PMID:19414587

Enzyme classification: EC 2.4.2.29, tRNA-guanosine(34) preQ1 transglycosylase
Cross-references: EcoCyc RXN0-1321; MetaCyc RXN0-1321; KEGG R10209
Rhea entry RHEA:24104. (part 2 of 2)
